Pathway: IMP biosynthesis via de novo pathway
Organism: Chlorobium chlorochromatii (strain CaD3)

Class: Purine metabolism

Sub-pathway: 5-amino-1-(5-phospho-D-ribosyl)imidazole from N(2)-formyl-N(1)-(5-phospho-D-ribosyl)glycinamide
Step 1 of 2: Phosphoribosylformylglycinamidine synthase subunit PurL, gene purL (Cag_1019), UniProt Q3ARU4, EC 6.3.5.3
  N(2)-formyl-N(1)-(5-phospho-beta-D-ribosyl)glycinamide + L-glutamine + ATP + H2O = 2-formamido-N(1)-(5-O-phospho-beta-D-ribosyl)acetamidine + L-glutamate + ADP + phosphate + H(+) [RHEA:17129]
  Location: Cytoplasm
  Function: Part of the phosphoribosylformylglycinamidine synthase complex involved in the purines biosynthetic pathway. Catalyzes the ATP-dependent conversion of formylglycinamide ribonucleotide (FGAR) and glutamine to yield formylglycinamidine ribonucleotide (FGAM) and glutamate. The FGAM synthase complex is composed of three subunits. PurQ produces an ammonia molecule by converting glutamine to glutamate. PurL transfers the ammonia molecule to FGAR to form FGAM in an ATP-dependent manner. PurS interacts with PurQ and PurL and is thought to assist in the transfer of the ammonia molecule from PurQ to PurL.
  Evidence for the pathway: by sequence model
Step 1 of 2: Phosphoribosylformylglycinamidine synthase subunit PurQ, gene purQ (Cag_0937), UniProt Q3AS25, EC 6.3.5.3, 3.5.1.2
  N(2)-formyl-N(1)-(5-phospho-beta-D-ribosyl)glycinamide + L-glutamine + ATP + H2O = 2-formamido-N(1)-(5-O-phospho-beta-D-ribosyl)acetamidine + L-glutamate + ADP + phosphate + H(+) [RHEA:17129]
  L-glutamine + H2O = L-glutamate + NH4(+) [RHEA:15889]
  Location: Cytoplasm
  Function: Part of the phosphoribosylformylglycinamidine synthase complex involved in the purines biosynthetic pathway. Catalyzes the ATP-dependent conversion of formylglycinamide ribonucleotide (FGAR) and glutamine to yield formylglycinamidine ribonucleotide (FGAM) and glutamate. The FGAM synthase complex is composed of three subunits. PurQ produces an ammonia molecule by converting glutamine to glutamate. PurL transfers the ammonia molecule to FGAR to form FGAM in an ATP-dependent manner. PurS interacts with PurQ and PurL and is thought to assist in the transfer of the ammonia molecule from PurQ to PurL.
  Evidence for the pathway: by sequence model

Sub-pathway: 5-amino-1-(5-phospho-D-ribosyl)imidazole-4-carboxamide from 5-amino-1-(5-phospho-D-ribosyl)imidazole-4-carboxylate
Step 1 of 2: Phosphoribosylaminoimidazole-succinocarboxamide synthase, gene purC (Cag_1435), UniProt Q3AQN3, EC 6.3.2.6
  5-amino-1-(5-phospho-D-ribosyl)imidazole-4-carboxylate + L-aspartate + ATP = (2S)-2-[5-amino-1-(5-phospho-beta-D-ribosyl)imidazole-4-carboxamido]succinate + ADP + phosphate + 2 H(+) [RHEA:22628]
  Evidence for the pathway: by sequence model

Sub-pathway: 5-formamido-1-(5-phospho-D-ribosyl)imidazole-4-carboxamide from 5-amino-1-(5-phospho-D-ribosyl)imidazole-4-carboxamide (10-formyl THF route)
Step 1 of 1: Bifunctional purine biosynthesis protein PurH, gene purH (Cag_0258), UniProt Q3ATZ1, EC 2.1.2.3, 3.5.4.10
  (6R)-10-formyltetrahydrofolate + 5-amino-1-(5-phospho-beta-D-ribosyl)imidazole-4-carboxamide = 5-formamido-1-(5-phospho-D-ribosyl)imidazole-4-carboxamide + (6S)-5,6,7,8-tetrahydrofolate [RHEA:22192]
  IMP + H2O = 5-formamido-1-(5-phospho-D-ribosyl)imidazole-4-carboxamide [RHEA:18445]
  Evidence for the pathway: by sequence model

Sub-pathway: IMP from 5-formamido-1-(5-phospho-D-ribosyl)imidazole-4-carboxamide
Step 1 of 1: Bifunctional purine biosynthesis protein PurH, gene purH (Cag_0258), UniProt Q3ATZ1, EC 2.1.2.3, 3.5.4.10
  (6R)-10-formyltetrahydrofolate + 5-amino-1-(5-phospho-beta-D-ribosyl)imidazole-4-carboxamide = 5-formamido-1-(5-phospho-D-ribosyl)imidazole-4-carboxamide + (6S)-5,6,7,8-tetrahydrofolate [RHEA:22192]
  IMP + H2O = 5-formamido-1-(5-phospho-D-ribosyl)imidazole-4-carboxamide [RHEA:18445]
  Evidence for the pathway: by sequence model
